Pathway figure: Proposed mechanisms for the anti-neuroinflammatory effects of CBL
Paper: Cerebrolysin Ameliorates Focal Cerebral Ischemia Injury Through Neuroinflammatory Inhibition via CREB/PGC-1α Pathway. Xin Guan, et al. Front Pharmacol. 2019;10:1245. PMC6818051, F8
Automatic matches of the figure's words to Homo sapiens gene names (unchecked): CBL, ATF1, CREB3, CREB1, ATF2, CREM, CREB3L4, CREB3L2, CREB3L3, CREB3L1, CREB5, PPARGC1A

Caption: Schematic diagram of the proposed mechanisms for the anti-neuroinflammatory effects of CBL. The CREB/PGC-1α signaling pathway may be partly involved in the anti-neuroinflammatory and anti-ischemic effects of CBL by promoting the pro-inflammatory phenotype of microglia toward anti-inflammatory phenotype.
